BRCA1-VCP complex

Organism: Homo sapiens

Subunits
Breast cancer type 1 susceptibility protein (BRCA1, UniProt P38398), EC 6.3.2.-. E3 ubiquitin-protein ligase that specifically mediates the formation of 'Lys-6'-linked polyubiquitin chains and plays a central role in DNA repair by facilitating cellular responses to DNA damage. It is unclear whether it also mediates the formation of other types of polyubiquitin chains. The E3 ubiquitin-protein ligase activity is required for its tumor suppressor function. The BRCA1-BARD1 heterodimer coordinates a diverse range of cellular pathways such as DNA damage repair, ubiquitination and transcriptional regulation to maintain genomic stability. Regulates centrosomal microtubule nucleation. Required for normal cell cycle progression from G2 to mitosis. Required for appropriate cell cycle arrests after ionizing irradiation in both the S-phase and the G2 phase of the cell cycle. Involved in transcriptional regulation of P21 in response to DNA damage. Required for FANCD2 targeting to sites of DNA damage. May function as a transcriptional regulator. Inhibits lipid synthesis by binding to inactive phosphorylated ACACA and preventing its dephosphorylation. Contributes to homologous recombination repair (HRR) via its direct interaction with PALB2, fine-tunes recombinational repair partly through its modulatory role in the PALB2-dependent loading of BRCA2-RAD51 repair machinery at DNA breaks. Component of the BRCA1-RBBP8 complex which regulates CHEK1 activation and controls cell cycle G2/M checkpoints on DNA damage via BRCA1-mediated ubiquitination of RBBP8.
Transitional endoplasmic reticulum ATPase (VCP, UniProt P55072), EC 3.6.4.6. Necessary for the fragmentation of Golgi stacks during mitosis and for their reassembly after mitosis. Involved in the formation of the transitional endoplasmic reticulum (tER). The transfer of membranes from the endoplasmic reticulum to the Golgi apparatus occurs via 50-70 nm transition vesicles which derive from part-rough, part-smooth transitional elements of the endoplasmic reticulum (tER). Vesicle budding from the tER is an ATP-dependent process. The ternary complex containing UFD1L, VCP and NPLOC4 binds ubiquitinated proteins and is necessary for the export of misfolded proteins from the ER to the cytoplasm, where they are degraded by the proteasome. The NPLOC4-UFD1L-VCP complex regulates spindle disassembly at the end of mitosis and is necessary for the formation of a closed nuclear envelope. Regulates E3 ubiquitin-protein ligase activity of RNF19A (By similarity). Component of the VCP/p97-AMFR/gp78 complex that participates in the final step of the sterol-mediated ubiquitination and endoplasmic reticulum-associated degradation (ERAD) of HMGCR. Also involved in DNA damage response: recruited to double-strand breaks (DSBs) sites in a RNF8- and RNF168-dependent manner and promotes the recruitment of TP53BP1 at DNA damage sites. Recruited to stalled replication forks by SPRTN: may act by mediating extraction of DNA polymerase eta (POLH) to prevent excessive translesion DNA synthesis and limit the incidence of mutations induced by DNA damage.